Candidate Homo sapiens genes, from OCR of the figure and alias matching: BAX, MT-CO2, GSK3B, CTNNB1, PTEN, MTOR
Candidate Mus musculus genes, from OCR of the figure and alias matching: Bax, mt-Co2, 106821731, Ctnnb1, Pten, Mtor

Caption: PI3K/Akt signaling pathway for neuroprotection.
Paper: Terpenoid natural products exert neuroprotection via the PI3K/Akt pathway. Bingyao Xu, et al. Front Pharmacol. 2022;13:1036506. PMC9606746, F1
Pathway figure: Terpenoid natural products exert neuroprotection via the PI3K/Akt pathway
